SNRPD2: innate immunity interactions
Curated in InnateDB. Organism: Homo sapiens.

- EED interacts with SNRPD2 (physical association). anti bait coimmunoprecipitation, epithelial cell, prostate gland, PMID 24457600; affinity chromatography technology, PMID 24457600
- EZH2 interacts with SNRPD2 (physical association). anti bait coimmunoprecipitation, epithelial cell, prostate gland, PMID 24457600; affinity chromatography technology, PMID 24457600
- RNF2 interacts with SNRPD2 (physical association). anti bait coimmunoprecipitation, epithelial cell, prostate gland, PMID 24457600; affinity chromatography technology, PMID 24457600
- SUZ12 interacts with SNRPD2 (physical association). anti bait coimmunoprecipitation, epithelial cell, prostate gland, PMID 24457600; affinity chromatography technology, PMID 24457600